Dimetacrine (INN)
KEGG drug D02565

Properties
  Formula: C20H26N2
  Exact mass: 294.2096
  Mol weight: 294.43

Efficacy
  Antidepressant, Acetylcholinesterase inhibitor

Targets
  ACHE

Pathways of the targets
  Glycerophospholipid metabolism (hsa00564)
  Cholinergic synapse (hsa04725)

Interactions
  Drug interaction

Class
  Neuropsychiatric agent
  DG01730  Non-selective monoamine reuptake inhibitor
  DG01728  Tricyclic antidepressant
  DG01595  Cholinesterase inhibitor
  DG01593  Acetylcholinesterase inhibitor

Classification
  Anatomical Therapeutic Chemical (ATC) classification > N NERVOUS SYSTEM > N06 PSYCHOANALEPTICS > N06A ANTIDEPRESSANTS > N06AA Non-selective monoamine reuptake inhibitors > N06AA18 Dimetacrine
  Drug groups > Neuropsychiatric agent > DG01730  Non-selective monoamine reuptake inhibitor
  Drug groups > Neuropsychiatric agent > DG01728  Tricyclic antidepressant
  Drug groups > Neuropsychiatric agent > DG01595  Cholinesterase inhibitor > DG01593  Acetylcholinesterase inhibitor
  Target-based classification of drugs > Enzymes > Hydrolases (EC3) > Carboxylic-ester hydrolases > ACHE

Comment
  ATC code: N06AA18

Cross-references
  CAS: 4757-55-5
  PubChem: 17396736
  LigandBox: D02565
  NIKKAJI: J8.771H
